Membrane Transport (pathway) (part 2 of 2)

ModelSEED model template for Gram-positive bacteria, version 7. Each reaction is followed by the functional roles that bring it into a model.

H2O [cytosol] + ATP [cytosol] + L-Isoleucine [extracellular] => ADP [cytosol] + Phosphate [cytosol] + H+ [cytosol] + L-Isoleucine [cytosol] (rxn05179; conditional)
  requires: High-affinity branched-chain amino acid transport system permease protein LivH (TC 3.A.1.4.1) AND Branched-chain amino acid ABC transporter, ATP-binding protein LivF (TC 3.A.1.4.1) AND Branched-chain amino acid ABC transporter, periplasmic amino acid-binding protein, putative AND Branched-chain amino acid ABC transporter, amino acid-binding protein (TC 3.A.1.4.1) AND Branched-chain amino acid transport system permease protein livM (TC 3.A.1.4.1) AND branched-chain amino acid ABC transporter permease protein AND Branched-chain amino acid ABC transporter, ATP-binding protein AND Branched-chain amino acid ABC transporter, amino acid-binding protein AND Branched-chain amino acid transport ATP-binding protein livF (TC 3.A.1.4.1) AND Branched-chain amino acid transport ATP-binding protein livG (TC 3.A.1.4.1) AND Branched-chain amino acid ABC transporter, periplasmic substrate- binding protein AND Branched-chain amino acid ABC transporter, periplasmic amino acid- binding protein AND Branched-chain amino acid ABC transporter, substrate-binding protein LivJ (TC 3.A.1.4.1) AND Branched-chain amino acid ABC transporter, binding protein AND Branched-chain amino acid ABC transporter, permease protein LivH (TC 3.A.1.4.1) AND Branched-chain amino acid ABC transporter, ATP-binding protein LivG (TC 3.A.1.4.1) AND Branched-chain amino acid ABC transporter, permease protein LivM (TC 3.A.1.4.1)
H2O [cytosol] + ATP [cytosol] + BET [extracellular] => ADP [cytosol] + Phosphate [cytosol] + H+ [cytosol] + BET [cytosol] (rxn05181; conditional)
  requires: L-proline glycine betaine ABC transport system permease protein ProV (TC 3.A.1.12.1) AND Glycine betaine ABC transport system, permease protein OpuAB AND Betaine ABC transporter, substrate-binding protein AND Betaine ABC transporter, substrate-binding protein BetX AND Betaine ABC transporter, permease protein BusAB.1 AND Glycine betaine ABC transport system, ATP-binding protein OpuAA (EC 3.6.3.32) AND Glycine betaine ABC transporter, substrate-binding protein OtaC AND Glycine betaine/L-proline transport substrate-binding protein ProX (TC 3.A.1.12.1) AND Glycine betaine ABC transport system permease protein AND Osmoprotectant ABC transporter binding protein YehZ AND L-proline glycine betaine binding ABC transporter protein proX (TC 3.A.1.12.1) AND Glycine betaine/proline ABC transporter, periplasmic glycine betaine/proline-binding protein AND L-proline glycine betaine ABC transport system permease protein ProW (TC 3.A.1.12.1) AND Glycine betaine/L-proline ABC transporter, periplasmic substrate- binding protein AND Betaine ABC transporter, permease protein AND Glycine betaine/L-proline ABC transporter, glycine betaine/L-proline- binding/permease protein AND Betaine ABC transporter, substrate-binding protein BusAB.2 AND Glycine betaine/L-proline transport ATP-binding protein ProV (TC 3.A.1.12.1) AND Betaine ABC transporter, ATP-binding protein BusAA AND Betaine ABC transporter, ATP-binding protein AND Glycine betaine ABC transport system, glycine betaine-binding protein OpuAC AND Glycine betaine ABC transporter, permease protein OtaB AND Glycine betaine ABC transporter, ATP-binding protein OtaA AND Osmoprotectant ABC transporter ATP-binding subunit YehX AND Glycine betaine/L-proline transport system permease protein ProW (TC 3.A.1.12.1) AND Osmoprotectant ABC transporter inner membrane protein YehW AND Glycine betaine/carnitine/choline ABC transporter, permease protein AND Osmoprotectant ABC transporter permease protein YehY
H2O [cytosol] + ATP [cytosol] + Ferrichrome [extracellular] => ADP [cytosol] + Phosphate [cytosol] + H+ [cytosol] + Ferrichrome [cytosol] (rxn05188; conditional)
  requires: (Heme ABC type transporter HtsABC, permease protein HtsC AND Heme ABC type transporter HtsABC, heme-binding protein AND Heme ABC type transporter HtsABC, permease protein HtsB) OR (Iron compound ABC uptake transporter substrate-binding protein AND Iron compound ABC uptake transporter ATP-binding protein AND Iron compound ABC uptake transporter permease protein) OR (Ferric hydroxamate ABC transporter (TC 3.A.1.14.3), periplasmic substrate binding protein FhuD AND Ferric hydroxamate ABC transporter (TC 3.A.1.14.3), permease component FhuB AND Ferric hydroxamate ABC transporter (TC 3.A.1.14.3), ATP-binding protein FhuC) OR (Ferrichrome ABC transporter (permease) PvuC AND Ferrichrome ABC transporter (permease) PvuD AND Ferrichrome ABC transporter, ATP-binding protein, fhuC AND ferrichrome ABC transporter AND Ferrichrome ABC transporter, periplasmic iron-binding protein PvuB AND Ferrichrome transport system permease protein fhuG AND Ferrichrome ABC transporter (ATP binding subunit) PvuE AND Ferrichrome ABC transporter ATP-binding protein)
H2O [cytosol] + ATP [cytosol] + Fe(III)dicitrate [extracellular] => ADP [cytosol] + Phosphate [cytosol] + H+ [cytosol] + Fe(III)dicitrate [cytosol] (rxn05189; conditional)
  requires: Iron(III) dicitrate transport system, periplasmic iron-binding protein FecB (TC 3.A.1.14.1) AND Iron (III) dicitrate ABC transporter substrate-binding protein AND Fe(III) dicitrate ABC transporter, ATP-binding protein AND Iron(III) dicitrate transport system permease protein fecD (TC 3.A.1.14.1)
K+ [extracellular] <=> K+ [cytosol] (rxn05206; conditional)
Fe+3 [extracellular] => Fe+3 [cytosol] (rxn05292; conditional)
  requires: Ferrous iron transport periplasmic protein EfeO, contains peptidase-M75 domain and (frequently) cupredoxin-like domain AND Ferrous iron transport peroxidase EfeB
H2O [cytosol] + ATP [cytosol] + 2 Citrate [extracellular] + Fe+3 [extracellular] => ADP [cytosol] + Phosphate [cytosol] + H+ [cytosol] + 2 Citrate [cytosol] + Fe+3 [cytosol] (rxn05557; conditional)
  requires: Iron(III) dicitrate transport system, periplasmic iron-binding protein FecB (TC 3.A.1.14.1) AND Iron(III) dicitrate transport system permease protein fecD (TC 3.A.1.14.1) AND Iron(III) dicitrate transport ATP-binding protein FecE (TC 3.A.1.14.1)
H2O [cytosol] + ATP [cytosol] + ala-L-asp-L [extracellular] => ADP [cytosol] + Phosphate [cytosol] + H+ [cytosol] + ala-L-asp-L [cytosol] (rxn05533; conditional)
  requires: Oligopeptide ABC transporter, periplasmic oligopeptide-binding protein oppA (TC 3.A.1.5.1) AND Dipeptide-binding ABC transporter, periplasmic substrate-binding component (TC 3.A.1.5.2) AND Oligopeptide transport ATP-binding protein oppD (TC 3.A.1.5.1) AND Oligopeptide transport ATP-binding protein oppF (TC 3.A.1.5.1) AND Oligopeptide transport system permease protein oppC (TC 3.A.1.5.1)
H2O [cytosol] + ATP [cytosol] + gly-glu-L [extracellular] => ADP [cytosol] + Phosphate [cytosol] + H+ [cytosol] + gly-glu-L [cytosol] (rxn05534; conditional)
  requires: Oligopeptide ABC transporter, periplasmic oligopeptide-binding protein oppA (TC 3.A.1.5.1) AND Dipeptide-binding ABC transporter, periplasmic substrate-binding component (TC 3.A.1.5.2) AND Oligopeptide transport ATP-binding protein oppD (TC 3.A.1.5.1) AND Oligopeptide transport ATP-binding protein oppF (TC 3.A.1.5.1) AND Oligopeptide transport system permease protein oppC (TC 3.A.1.5.1)
H2O [cytosol] + ATP [cytosol] + Gly-Met [extracellular] => ADP [cytosol] + Phosphate [cytosol] + H+ [cytosol] + Gly-Met [cytosol] (rxn05535; conditional)
  requires: Oligopeptide ABC transporter, periplasmic oligopeptide-binding protein oppA (TC 3.A.1.5.1) AND Dipeptide-binding ABC transporter, periplasmic substrate-binding component (TC 3.A.1.5.2) AND Oligopeptide transport ATP-binding protein oppD (TC 3.A.1.5.1) AND Oligopeptide transport ATP-binding protein oppF (TC 3.A.1.5.1) AND Oligopeptide transport system permease protein oppC (TC 3.A.1.5.1)
H2O [cytosol] + ATP [cytosol] + met-L-ala-L [extracellular] => ADP [cytosol] + Phosphate [cytosol] + H+ [cytosol] + met-L-ala-L [cytosol] (rxn05536; conditional)
  requires: Oligopeptide ABC transporter, periplasmic oligopeptide-binding protein oppA (TC 3.A.1.5.1) AND Dipeptide-binding ABC transporter, periplasmic substrate-binding component (TC 3.A.1.5.2) AND Oligopeptide transport ATP-binding protein oppD (TC 3.A.1.5.1) AND Oligopeptide transport ATP-binding protein oppF (TC 3.A.1.5.1) AND Oligopeptide transport system permease protein oppC (TC 3.A.1.5.1)
H2O [cytosol] + ATP [cytosol] + gly-asp-L [extracellular] => ADP [cytosol] + Phosphate [cytosol] + H+ [cytosol] + gly-asp-L [cytosol] (rxn05537; conditional)
  requires: Oligopeptide ABC transporter, periplasmic oligopeptide-binding protein oppA (TC 3.A.1.5.1) AND Dipeptide-binding ABC transporter, periplasmic substrate-binding component (TC 3.A.1.5.2) AND Oligopeptide transport ATP-binding protein oppD (TC 3.A.1.5.1) AND Oligopeptide transport ATP-binding protein oppF (TC 3.A.1.5.1) AND Oligopeptide transport system permease protein oppC (TC 3.A.1.5.1)
H2O [cytosol] + ATP [cytosol] + gly-pro-L [extracellular] => ADP [cytosol] + Phosphate [cytosol] + H+ [cytosol] + gly-pro-L [cytosol] (rxn05538; conditional)
  requires: Oligopeptide ABC transporter, periplasmic oligopeptide-binding protein oppA (TC 3.A.1.5.1) AND Dipeptide-binding ABC transporter, periplasmic substrate-binding component (TC 3.A.1.5.2) AND Oligopeptide transport ATP-binding protein oppD (TC 3.A.1.5.1) AND Oligopeptide transport ATP-binding protein oppF (TC 3.A.1.5.1) AND Oligopeptide transport system permease protein oppC (TC 3.A.1.5.1)
H2O [cytosol] + ATP [cytosol] + Cys-Gly [extracellular] => ADP [cytosol] + Phosphate [cytosol] + H+ [cytosol] + Cys-Gly [cytosol] (rxn05539; conditional)
  requires: Oligopeptide ABC transporter, periplasmic oligopeptide-binding protein oppA (TC 3.A.1.5.1) AND Dipeptide transport ATP-binding protein DppD (TC 3.A.1.5.2) AND Dipeptide transport system permease protein DppB (TC 3.A.1.5.2) AND Dipeptide-binding ABC transporter, periplasmic substrate-binding component DppA (TC 3.A.1.5.2) AND Dipeptide-binding ABC transporter, periplasmic substrate-binding component (TC 3.A.1.5.2) AND Oligopeptide transport ATP-binding protein oppD (TC 3.A.1.5.1) AND Oligopeptide transport ATP-binding protein oppF (TC 3.A.1.5.1) AND Dipeptide transport ATP-binding protein DppF (TC 3.A.1.5.2) AND Oligopeptide transport system permease protein oppC (TC 3.A.1.5.1) AND Dipeptide ABC transporter, ATP-binding protein DppF (TC 3.A.1.5.2) AND Dipeptide ABC transporter, permease protein DppB (TC 3.A.1.5.2) AND Dipeptide transport system permease protein DppC (TC 3.A.1.5.2) AND Dipeptide ABC transporter, permease protein DppC (TC 3.A.1.5.2) AND Dipeptide ABC transporter, substrate-binding protein DppA (TC 3.A.1.5.2) AND Dipeptide ABC transporter, ATP-binding protein DppD (TC 3.A.1.5.2)
H2O [cytosol] + ATP [cytosol] + Ala-Gln [extracellular] => ADP [cytosol] + Phosphate [cytosol] + H+ [cytosol] + Ala-Gln [cytosol] (rxn05540; conditional)
  requires: Oligopeptide ABC transporter, periplasmic oligopeptide-binding protein oppA (TC 3.A.1.5.1) AND Dipeptide-binding ABC transporter, periplasmic substrate-binding component (TC 3.A.1.5.2) AND Oligopeptide transport ATP-binding protein oppD (TC 3.A.1.5.1) AND Oligopeptide transport ATP-binding protein oppF (TC 3.A.1.5.1) AND Oligopeptide transport system permease protein oppC (TC 3.A.1.5.1)
H2O [cytosol] + ATP [cytosol] + ala-L-glu-L [extracellular] => ADP [cytosol] + Phosphate [cytosol] + H+ [cytosol] + ala-L-glu-L [cytosol] (rxn05541; conditional)
  requires: Oligopeptide ABC transporter, periplasmic oligopeptide-binding protein oppA (TC 3.A.1.5.1) AND Dipeptide-binding ABC transporter, periplasmic substrate-binding component (TC 3.A.1.5.2) AND Oligopeptide transport ATP-binding protein oppD (TC 3.A.1.5.1) AND Oligopeptide transport ATP-binding protein oppF (TC 3.A.1.5.1) AND Oligopeptide transport system permease protein oppC (TC 3.A.1.5.1)
H2O [cytosol] + ATP [cytosol] + L-alanylglycine [extracellular] => ADP [cytosol] + Phosphate [cytosol] + H+ [cytosol] + L-alanylglycine [cytosol] (rxn05542; conditional)
  requires: Oligopeptide ABC transporter, periplasmic oligopeptide-binding protein oppA (TC 3.A.1.5.1) AND Dipeptide-binding ABC transporter, periplasmic substrate-binding component (TC 3.A.1.5.2) AND Oligopeptide transport ATP-binding protein oppD (TC 3.A.1.5.1) AND Oligopeptide transport ATP-binding protein oppF (TC 3.A.1.5.1) AND Oligopeptide transport system permease protein oppC (TC 3.A.1.5.1)
H2O [cytosol] + ATP [cytosol] + Ala-His [extracellular] => ADP [cytosol] + Phosphate [cytosol] + H+ [cytosol] + Ala-His [cytosol] (rxn05543; conditional)
  requires: Oligopeptide ABC transporter, periplasmic oligopeptide-binding protein oppA (TC 3.A.1.5.1) AND Dipeptide-binding ABC transporter, periplasmic substrate-binding component (TC 3.A.1.5.2) AND Oligopeptide transport ATP-binding protein oppD (TC 3.A.1.5.1) AND Oligopeptide transport ATP-binding protein oppF (TC 3.A.1.5.1) AND Oligopeptide transport system permease protein oppC (TC 3.A.1.5.1)
H2O [cytosol] + ATP [cytosol] + Ala-Leu [extracellular] => ADP [cytosol] + Phosphate [cytosol] + H+ [cytosol] + Ala-Leu [cytosol] (rxn05544; conditional)
  requires: Oligopeptide ABC transporter, periplasmic oligopeptide-binding protein oppA (TC 3.A.1.5.1) AND Dipeptide-binding ABC transporter, periplasmic substrate-binding component (TC 3.A.1.5.2) AND Oligopeptide transport ATP-binding protein oppD (TC 3.A.1.5.1) AND Oligopeptide transport ATP-binding protein oppF (TC 3.A.1.5.1) AND Oligopeptide transport system permease protein oppC (TC 3.A.1.5.1)
H2O [cytosol] + ATP [cytosol] + ala-L-Thr-L [extracellular] => ADP [cytosol] + Phosphate [cytosol] + H+ [cytosol] + ala-L-Thr-L [cytosol] (rxn05545; conditional)
  requires: Oligopeptide ABC transporter, periplasmic oligopeptide-binding protein oppA (TC 3.A.1.5.1) AND Dipeptide-binding ABC transporter, periplasmic substrate-binding component (TC 3.A.1.5.2) AND Oligopeptide transport ATP-binding protein oppD (TC 3.A.1.5.1) AND Oligopeptide transport ATP-binding protein oppF (TC 3.A.1.5.1) AND Oligopeptide transport system permease protein oppC (TC 3.A.1.5.1)
H2O [cytosol] + ATP [cytosol] + gly-asn-L [extracellular] => ADP [cytosol] + Phosphate [cytosol] + H+ [cytosol] + gly-asn-L [cytosol] (rxn05546; conditional)
  requires: Oligopeptide ABC transporter, periplasmic oligopeptide-binding protein oppA (TC 3.A.1.5.1) AND Dipeptide-binding ABC transporter, periplasmic substrate-binding component (TC 3.A.1.5.2) AND Oligopeptide transport ATP-binding protein oppD (TC 3.A.1.5.1) AND Oligopeptide transport ATP-binding protein oppF (TC 3.A.1.5.1) AND Oligopeptide transport system permease protein oppC (TC 3.A.1.5.1)
H2O [cytosol] + ATP [cytosol] + Gly-Gln [extracellular] => ADP [cytosol] + Phosphate [cytosol] + H+ [cytosol] + Gly-Gln [cytosol] (rxn05547; conditional)
  requires: Oligopeptide ABC transporter, periplasmic oligopeptide-binding protein oppA (TC 3.A.1.5.1) AND Dipeptide-binding ABC transporter, periplasmic substrate-binding component (TC 3.A.1.5.2) AND Oligopeptide transport ATP-binding protein oppD (TC 3.A.1.5.1) AND Oligopeptide transport ATP-binding protein oppF (TC 3.A.1.5.1) AND Oligopeptide transport system permease protein oppC (TC 3.A.1.5.1)
H2O [cytosol] + ATP [cytosol] + Molybdate [extracellular] => ADP [cytosol] + Phosphate [cytosol] + H+ [cytosol] + Molybdate [cytosol] (rxn05619; conditional)
  requires: (Molybdenum ABC transporter, periplasmic molybdenum-binding protein ModA (TC 3.A.1.8.1) AND Molybdate ABC transporter, ATP-binding protein AND Predicted molybdate-responsive regulator YvgK in bacilli AND Molybdenum transport ATP-binding protein ModC (TC 3.A.1.8.1)) OR Molybdenum ABC transporter permease protein ModB
H2O [cytosol] + ATP [cytosol] + Gly-Cys [extracellular] => ADP [cytosol] + Phosphate [cytosol] + H+ [cytosol] + Gly-Cys [cytosol] (rxn12848; conditional)
  requires: Oligopeptide ABC transporter, periplasmic oligopeptide-binding protein oppA (TC 3.A.1.5.1) AND Dipeptide-binding ABC transporter, periplasmic substrate-binding component (TC 3.A.1.5.2) AND Oligopeptide transport ATP-binding protein oppD (TC 3.A.1.5.1) AND Oligopeptide ABC transporter, ATP-binding protein OppD (TC 3.A.1.5.1) AND Oligopeptide transport ATP-binding protein oppF (TC 3.A.1.5.1) AND Oligopeptide ABC transporter, ATP-binding protein OppF (TC 3.A.1.5.1) AND Oligopeptide transport system permease protein oppC (TC 3.A.1.5.1)
H2O [cytosol] + ATP [cytosol] + Gly-Leu [extracellular] => ADP [cytosol] + Phosphate [cytosol] + H+ [cytosol] + Gly-Leu [cytosol] (rxn12849; conditional)
  requires: Oligopeptide ABC transporter, periplasmic oligopeptide-binding protein oppA (TC 3.A.1.5.1) AND Dipeptide-binding ABC transporter, periplasmic substrate-binding component (TC 3.A.1.5.2) AND Oligopeptide transport ATP-binding protein oppD (TC 3.A.1.5.1) AND Oligopeptide transport ATP-binding protein oppF (TC 3.A.1.5.1) AND Oligopeptide transport system permease protein oppC (TC 3.A.1.5.1)
H2O [cytosol] + ATP [cytosol] + Gly-Phe [extracellular] => ADP [cytosol] + Phosphate [cytosol] + H+ [cytosol] + Gly-Phe [cytosol] (rxn12850; conditional)
  requires: Oligopeptide ABC transporter, periplasmic oligopeptide-binding protein oppA (TC 3.A.1.5.1) AND Dipeptide-binding ABC transporter, periplasmic substrate-binding component (TC 3.A.1.5.2) AND Oligopeptide transport ATP-binding protein oppD (TC 3.A.1.5.1) AND Oligopeptide transport ATP-binding protein oppF (TC 3.A.1.5.1) AND Oligopeptide transport system permease protein oppC (TC 3.A.1.5.1)
H2O [cytosol] + ATP [cytosol] + Gly-Tyr [extracellular] => ADP [cytosol] + Phosphate [cytosol] + H+ [cytosol] + Gly-Tyr [cytosol] (rxn12851; conditional)
  requires: Oligopeptide ABC transporter, periplasmic oligopeptide-binding protein oppA (TC 3.A.1.5.1) AND Dipeptide-binding ABC transporter, periplasmic substrate-binding component (TC 3.A.1.5.2) AND Oligopeptide transport ATP-binding protein oppD (TC 3.A.1.5.1) AND Oligopeptide transport ATP-binding protein oppF (TC 3.A.1.5.1) AND Oligopeptide transport system permease protein oppC (TC 3.A.1.5.1)